Reaction: indolin-2-one (MNXM1049) + NAD(P) (MNXM137) + H2O (WATER) = NAD(P)H (MNXM162231) + indole (MNXM735090) + O2 (MNXM735438)
Not balanced or not checked.

The same reaction in each source database:
- ModelSEED: O2 + H+ + indol + NADH-P-OR-NOP = H2O + Indolin-2-one + NAD-P-OR-NOP

Names: indole-2-monooxygenase; RXN-6681.c; RXN-6681.r
EC numbers: 1.14.13.137 (Transferred entry: 1.14.14.153)
Source identifiers: ModelSEED rxn24186, ModelSEED rxn39037
MetaNetX MNXR176920
